MNXR119688: reaction in the MetaNetX namespace

Reaction: a holo-[EntF L-seryl-carrier protein] + L-seryl-5'-AMP = O-[S-(L-seryl)pantetheine-4'-phosphoryl]-L-serine residue + AMP
Mass and charge balanced.

The same reaction in each source database:
- MetaCyc RXN-15890: a holo-[EntF L-seryl-carrier protein] + (L-seryl)adenylate => a seryl-[EntF L-seryl-carrier protein] + AMP + H+
